EC 2.7.13.3: histidine kinase (BRENDA) (part 12 of 16)

Protein in Synechococcus sp.: sphS (P39664) (strain PCC 7942) [Aiba 1993]; studied in [Sugahara 2008]
Substrates and products in Synechococcus sp.: protein + ATP -> ? (autophosphorylation) [Aiba 1993]; ATP + protein L-histidine -> ADP + protein N-phospho-L-histidine [Sugahara 2008]
Cofactors in Synechococcus sp.: ATP [Sugahara 2008]
Inhibitors (-) in Synechococcus sp.: (3-decanoyl-4,5,7-trihydroxynaphthalen-2-yl)acetic acid (IC50 of 0.0095 mg/ml) [Sugahara 2008]; Art1 (IC50 of 0.0095 mg/ml) [Sugahara 2008]
Post-translational modification in Synechococcus sp.: phosphoprotein (autophosphorylation) [Aiba 1993, Sugahara 2008]
Subunits in Synechococcus sp.: x * 46389, calculation from nucleotide sequence [Aiba 1993]
Molecular weight in Synechococcus sp.: 46389 Da (x * 46389, calculation from nucleotide sequence) [Aiba 1993]
Cloning in Synechococcus sp.: expressed in Escherichia coli DH5alpha cells [Sugahara 2008]
Names used in Synechococcus sp.: sensor protein sphS [Aiba 1993]; adaptive-response sensory-kinase A [Sugahara 2008]; SasA [Sugahara 2008]; sensory histidine kinase [Sugahara 2008]; sensory HK [Sugahara 2008]

Protein in Streptococcus pyogenes MGAS10870: serotype M3 [Horstmann 2015]
Natural substrates and products in Streptococcus pyogenes MGAS10870: ATP + CovR L-histidine -> ADP + CovR N-phospho-L-histidine [Horstmann 2015]; ATP + protein L-histidine -> ADP + protein N-phospho-L-histidine [Horstmann 2015]
Cofactors in Streptococcus pyogenes MGAS10870: ATP [Horstmann 2015]
Metals and ions in Streptococcus pyogenes MGAS10870: Mg2+ (required, activates CovR phosphorylation at high concentration. High-Mg2+ conditions increase phosphorylated CovR levels dependent on the presence of an intact CovS protein without influencing CovR production) [Horstmann 2015]
Function in Streptococcus pyogenes MGAS10870: malfunction (a group A streptococci strain selectively deficient in CovS phosphatase activity has a distinct transcriptome relative to that of its parental strain. Inactivation of CovS in the serotype M1 background results in a greater decrease in phosphorylated CovR levels and a greater increase in the transcript levels of CovR-repressed genes than does CovS inactivation in a serotype M3 strain) [Horstmann 2015]; metabolism (compared to a serotype M3 strain, serotype M1 GAS strains have high levels of phosphorylated CovR, low transcript levels of CovR-repressed genes, and strikingly different responses to environmental cues. Genetic inactivation of covS decreases but does not eliminate CovR phosphorylation) [Horstmann 2015]; physiological function (two-component gene regulatory systems (TCSs) are a major mechanism by which bacteria respond to environmental stimuli and are critical to infectivity. The control of virulence regulator/sensor kinase (CovRS) TCS is central to the virulence of the major human pathogen group A Streptococcus (GAS). In the system, the histidine kinase CovS primarily serves to phosphorylate CovR, thereby resulting in the repression of virulence factor-encoding genes. Both CovS kinase and phosphatase activities influence the CovR phosphorylation status. Serotype M1 GAS strains have high rates of spontaneous mutations in covS during invasive GAS infection, thus providing a link between TCS molecular function and the epidemiology of deadly bacterial infections) [Horstmann 2015]
Variants in Streptococcus pyogenes MGAS10870: E281A (site-directed mutagenesis) [Horstmann 2015]; G457V (site-directed mutagenesis) [Horstmann 2015]; H280V (site-directed mutagenesis) [Horstmann 2015]; I332V (site-directed mutagenesis) [Horstmann 2015]; genetic inactivation of covS decreases but does not eliminate CovR phosphorylation [Horstmann 2015]; T284A (site-directed mutagenesis) [Horstmann 2015]
Cloning in Streptococcus pyogenes MGAS10870: gene covS, dNA and amino acid sequence determination and analysis [Horstmann 2015]
Names used in Streptococcus pyogenes MGAS10870: CovS [Horstmann 2015]

Protein in Salmonella enterica subsp. enterica serovar Typhi: envZ (P41406), rcsC (Q56128), zraS (Q8Z332), qseC (Q8Z3P2) [Deng 2003]; envZ (P41406) [Pickard 1994]; rcsC (Q56128) [Virlogeux 1996, Supply 1997]; envZ (P41406), dcuS (Q8Z1N4), pmrB (Q8Z1P5), narQ (Q8Z4S5), cheA (Q8Z5U8), dpiB (Q8Z8I7), Q8Z9M7 [Parkhill 2001b]
Natural substrates and products in Salmonella enterica subsp. enterica serovar Typhi: ompR-envZ is a two component regulatory system that plays an important role in the regulation of Vi polysaccharide synthesis in Salmonella typhi. One of the environmental signals for this regulation may be osmolarity [Pickard 1994]
Cloning in Salmonella enterica subsp. enterica serovar Typhi: cloned from a Salmonella typhi Ty2 cosmid bank and characterized by DNA sequence analysis [Pickard 1994]
Names used in Salmonella enterica subsp. enterica serovar Typhi: osmolarity sensor protein envZ [Deng 2003, Pickard 1994, Parkhill 2001b]; sensor protein qseC [Deng 2003]; sensor protein rcsC (capsular synthesis regulator) [Deng 2003, Virlogeux 1996]; sensor protein zraS [Deng 2003]; chemotaxis protein cheA [Parkhill 2001b]; nitrate/nitrite sensor protein narQ [Parkhill 2001b]; sensor kinase citA [Parkhill 2001b]; sensor kinase dpiB [Parkhill 2001b]; two-component sensor kinase [Parkhill 2001b]

Protein in Yersinia pestis: studied in [Deng 2002]; narR (Q9ZC64) [Parkhill 2001a]
Names used in Yersinia pestis: aerobic respiration control sensor/response regulatory protein [Deng 2002, Parkhill 2001a]; chemotaxis protein CheA (sensory transducer kinase) [Deng 2002, Parkhill 2001a]; osmolarity sensor protein (protein histidine) [Deng 2002, Parkhill 2001a]; phosphate regulon sensor protein phoR [Deng 2002, Parkhill 2001a]; positive and negative sensor protein for pho regulon [Deng 2002, Parkhill 2001a]; sensor protein for basR [Deng 2002, Parkhill 2001a]; sensor protein kinase (sensor protein PhoQ) [Deng 2002, Parkhill 2001a]; two component sensor kinase/response regulator protein RcsC [Deng 2002, Parkhill 2001a]; two-component regulatory protein sensor kinase KdpD [Deng 2002, Parkhill 2001a]; two-component system sensor protein [Deng 2002, Parkhill 2001a]; nitrate-nitrite sensor protein [Parkhill 2001a]; nitrate/nitrite sensor protein [Parkhill 2001a]; two-component regulatory protein [Parkhill 2001a]

Protein in Shewanella oneidensis: studied in [Carlson 2010, Erbil 2009]
Substrates and products in Shewanella oneidensis: ATP + protein L-histidine -> ADP + protein N-phospho-L-histidine [Carlson 2010]
Inhibitors (-) in Shewanella oneidensis: Fe(II)-CO complex (the Fe(II)-CO complex of the heme nitric oxide/oxygen protein inhibits the autophosphorylation of the operon-associated histidine kinase) [Erbil 2009]; Fe(II)-NO complex (the Fe(II)-NO complex of the heme nitric oxide/oxygen protein inhibits the autophosphorylation of the operon-associated histidine kinase, whereas the ligand-free heme nitric oxide/oxygen protein has no effect on the kinase) [Erbil 2009]; not inhibited by Fe2+ [Erbil 2009]
IC50 in Shewanella oneidensis: 0.009 mM for Fe(II)-NO complex (pH 8.0, 25°C) [Erbil 2009]; 0.084 mM for Fe(II)-CO complex (pH 8.0, 25°C) [Erbil 2009]
Post-translational modification in Shewanella oneidensis: phosphoprotein (histidine kinases autophosphorylate prior to transferring the phosphate to a response regulator) [Carlson 2010]
Cloning in Shewanella oneidensis: expressed in Escherichia coli BL21(DE3)pLysS cells [Carlson 2010]
Purification in Shewanella oneidensis: Ni-NTA resin column chromatography and S200 HiLoad resin gel filtration [Carlson 2010]
Names used in Shewanella oneidensis: HCH03701 [Carlson 2010]; heme-nitric oxide oxygen binding proteins-associated histidine kinase [Carlson 2010]; LPG2458 [Carlson 2010]; SO2145 [Carlson 2010, Erbil 2009]; VFA0072 [Carlson 2010]

Protein in Xanthomonas oryzae pv. oryzae: studied in [Stolov 2007]
Substrates and products in Xanthomonas oryzae pv. oryzae: full-length His-RaxH shows autophosphorylation activities [Stolov 2007]
Variants in Xanthomonas oryzae pv. oryzae: H222A (lacks phosphorylation activities) [Stolov 2007]; truncated His-RaxH, lacking the N-terminal transmembrane region, shows similar autophosphorylation activities than His-tagged full-length RaxH, but is unable to induce phosphorylation of His-RaxR [Stolov 2007]; RD51A (lacks phosphorylation activities) [Stolov 2007]
Molecular weight in Xanthomonas oryzae pv. oryzae: 31500 Da (truncated His-tagged RaxH, predicted) [Stolov 2007]; 48900 Da (His-tagged RaxH, predicted) [Stolov 2007]
Temperature optimum in Xanthomonas oryzae pv. oryzae: 37 °C [Stolov 2007]
Storage in Xanthomonas oryzae pv. oryzae: -20°C, 50 mM Tris-HCl buffer, pH 7.650 mM KCl, 10 mM MgCl2, 0.1 mM DTT, 2530% glycerol [Stolov 2007]
Cloning in Xanthomonas oryzae pv. oryzae: downstream of a histidine tag into vector pET15b, His-tagged full-length RaxH and RaxR overexpressed in Escherichia coli BL21 cells in the presence of sorbitol and glycine betaine to produce soluble His-RaxH [Stolov 2007]
Purification in Xanthomonas oryzae pv. oryzae: by Ni2+-NTA resin [Stolov 2007]
Application in Xanthomonas oryzae pv. oryzae: induces phosphorylation of its concomitant response regulator RaxR [Stolov 2007]
Names used in Xanthomonas oryzae pv. oryzae: histidine protein kinase [Stolov 2007]; RaxH [Stolov 2007]

Protein in Pseudomonas syringae: gacS (P48027) (pv. syringae) [Hrabak 1992]; copS (Q02541) [Mills 1993]; studied in [Swartz 2007]
Natural substrates and products in Pseudomonas syringae: two-component regulatory system CopR/CopS is required for copper-inducible expression of the copper resistance operon [Mills 1993]
Substrates and products in Pseudomonas syringae: upon illumination in the presence of ATP, the enzyme undergoes autophosphorylation [Swartz 2007]
Cofactors in Pseudomonas syringae: flavin [Swartz 2007]
Activators (+) in Pseudomonas syringae: light-activated [Swartz 2007]
Cloning in Pseudomonas syringae: LOV-HK expressed in Escherichia coli [Swartz 2007]
Purification in Pseudomonas syringae: full-length protein affinity-purified [Swartz 2007]
Application in Pseudomonas syringae: LOV domain at the N terminus, followed by a histidine kinase and a putative C-terminal receiver domain [Swartz 2007]
Names used in Pseudomonas syringae: sensor protein gacS [Hrabak 1992]; sensor protein copS [Mills 1993]; histidine kinase [Swartz 2007]

Protein in Aspergillus nidulans: studied in [Suzuki 2008, Hagiwara 2009]; Q5B4Q1 [Boehmer 2020]
Function in Aspergillus nidulans: physiological function (NikA is responsible for the responses to fungicides such as iprodione and fludioxonil, NikA functions as sensor upstream of the response regulators SskA and SrrA in response to fungicides) [Hagiwara 2009]; physiological function (isoform NikA is required for wild-type-like growth on Czapek-Dox medium and a normal resistance to certain oxidative stressors. A NikA mutant grows well in the presence of 1 microg/ml fludioxonil, whereas the wild-type strain is severely impaired in growth. In the presence of fludioxonil, the NikA mutant forms fluffy and often white colonies. Resting conidia of the NikA mutant retain their viability during storage at 4°C) [Boehmer 2020]
Expression in Aspergillus nidulans: up-regulated (promoters of fphA, hk-8-2, and hk-8-5 preferentially function in conidial heads, the promoter of phkA preferentially functions in cleistothecia, and the promoters of tcsB and nikA function in both conidial heads and cleistothecia) [Suzuki 2008]
Source tissue in Aspergillus nidulans: cell suspension culture (histidine kinases of the organism show temporally and spatially different expression during the life cycle, e.g. expression of HK genes during sexual and asexual development, overview) [Suzuki 2008]; cleistothecium [Suzuki 2008]; conidium (conidial head) [Suzuki 2008]; head [Suzuki 2008]
Cloning in Aspergillus nidulans: genes phkA, tcsB, nikA, fphA, hk-8-2, and hk-8-5, expression of GFP-tagged enzyme in Aspergillus nidulans strain ABPU1 under the control of an HK promoter, subcloning in Escherichia coli strain JM109, analysis of the temporally and spatially different expression during the cell cycle, overview [Suzuki 2008]
Names used in Aspergillus nidulans: sensor with histidine kinase [Suzuki 2008]; NikA [Hagiwara 2009, Boehmer 2020]; AN4479.2 [Boehmer 2020]

Protein in Alternaria alternata: D3J125 [Lin 2010]
Natural substrates and products in Alternaria alternata: AaHSK1 may interact with AaHOG1 at post-translational levels [Lin 2010]
Function in Alternaria alternata: malfunction (impairment of the AaHSK1 gene does not reduce radial growth of the resulting two null mutants (HD1 and HD2) in the presence of tert-butyl-hydroxyperoxide, H2O2, KCl or NaCl, compared to the wild-type. Expression of a functional copy of the AaHSK1 gene in the HD1 null mutant fully restores the altered phenotypes. Deletion of AaHSK1 affects AaHOG1 phosphorylation. Fungal mutants impaired in AaHSK1, AaHOG1, AaAP1 (encoding a redox-responsive transcription factor) or AaFUS3 (encoding a MAP kinase) are all hypersensitive to 2-chloro-5-hydroxypyridine or 2,3,5-triiodobenzoic acid. Glucose enhances AaHOG1 phosphorylation and nuclear localization in the AaHSK1 deficient background. Genetic disruption of the AaHSK1 gene yields fungal strains that are insensitive to dicarboximide (iprodione and vinclozolin) and phenylpyrrole (fludioxonil) fungicides. Inactivation of the AaHSK1 or AaHOG1 gene does not alter the production of host-selective ACT toxin by Alternaria alternata) [Lin 2010]; metabolism (the AaHOG1-mediated pathway confers cellular resistance to salts and oxidative stress and bypasses AaHSK1. Accumulation of the AaHSK1 gene transcript is negatively regulated by AaHOG1, AaAP1 or AaFUS3. AaHOG1 is necessary for fungal pathogenicity, yet AaHSK1 is completely dispensable for pathogenicity. AaHSK1 functions in osmotic tolerance without involving AaHOG1. Relationships between the HOG1 MAP kinase and the histidine kinase in Alternaria alternata, overview) [Lin 2010]; physiological function (AaHSK1 is a primary regulator for cellular resistance to sugar osmotic stress and for sensitivity to dicarboximide or phenylpyrrole fungicides. Important role of AaHSK1 in osmotic adaption, specifically to sugar osmoticants. AaHSK1 does not play an essential role in fungal pathogenicity) [Lin 2010]
Localisation in Alternaria alternata: the enzyme lacks transmembrane domains [Lin 2010]
Variants in Alternaria alternata: generation of an enzyme deletion mutant strain by gene disruption of AaHSK1 using a hygromycin phosphotransferase gene (HYG) cassette [Lin 2010]
Subunits in Alternaria alternata: the enzyme AaHSK1 has several conserved domains and motifs, such as a HAMP (histidine kinase, adenylate cyclase, methyl binding protein, and phosphatase) domain and a dimerization/phosphoacceptor domain. AaHSK1 contains four repeat domains within HAMP [Lin 2010]
Cloning in Alternaria alternata: AaHSK1 DNA and amino acid sequence determination and analysis, cloning from strain EV-MIL31 [Lin 2010]
Names used in Alternaria alternata: AaHSK1 [Lin 2010]; Group III histidine kinase [Lin 2010]; Group III HK [Lin 2010]; two-component histidine kinase [Lin 2010]

Protein in Porphyromonas gingivalis: fimS (B2RJ78) [Nishikawa 2010]
Function in Porphyromonas gingivalis: evolution (different structures of FimS kinase domains in strains strain ATCC 33277 and strain W83) [Nishikawa 2010]; evolution (different structures of FimS kinase domains in strains strain ATCC 33277 and strain W83. Although the production of FimR in W83 is modest, the protein still is detectable and can be functional because its amino acid sequence is almost identical to that of strain ATCC 33277, except for the alteration of one residue from serine to threonine, S209T) [Nishikawa 2010]; malfunction (enzyme FimS from W83 is malfunctional. Complementation analysis with chimeric fimS constructs reveals that W83 FimS has a defective kinase domain due to a truncated conserved G3 box motif that provides an ATP-binding pocket. The introduction of the functional fimS from strain ATCC 33277 restores the production, but not polymerization, of endogenous FimA subunits in W83. But even the fimbria-deficient strain W83 retains the ability to polymerize FimA from strain ATCC 33277, indicating the assembly of mature FimA by a primary structure-dependent mechanism. Strain ATCC 33277 FimS-induced W83 FimA is a mature polypeptide and is localized on the cell surface) [Nishikawa 2010]; physiological function (the FimA-related gene cluster (the fim gene cluster) is positively regulated by the FimS-FimR two-component system. The assembly of mature FimA by a primary structure-dependent mechanism. FimSR is the unique and universal regulatory system that activates the fim gene cluster in a fimA genotype-independent manner) [Nishikawa 2010]
Variants in Porphyromonas gingivalis: enzyme FimS from W83 is malfunctional and has a defective kinase domain due to a truncated conserved G3 box motif that provides an ATP-binding pocket. The introduction of the functional fimS from strain ATCC 33277 restores the production, but not polymerization, of endogenous FimA subunits in W83. Substantial expression of strain ATCC 33277-type FimA fimbriae in the strain W83 derivative requires the introduction and expression of the functional strain ATCC 33277 fimS [Nishikawa 2010]
Cloning in Porphyromonas gingivalis: gene fimS, DNA and amino acid sequence determination and analysis, the transcriptional start site of fimS is disrupted in strain W83 [Nishikawa 2010]; gene PGN_0904 or fimS, DNA and amino acid sequence determination and analysis, recombinant expression in the enzyme-deficient Porphyromonas gingivalis strain W38, complementation of the fimS variant in trans, strain ATCC 33277 FimS-induced W83 FimA is a mature polypeptide and is localized on the cell surface [Nishikawa 2010]
Names used in Porphyromonas gingivalis: 33277 FimS [Nishikawa 2010]; FimS [Nishikawa 2010]; FimS histidine kinase [Nishikawa 2010]; PGN_0904 [Nishikawa 2010]; W83 FimS [Nishikawa 2010]

Protein in Solanum lycopersicum: ETR2 (O49187), ETR1 (Q41342) [Lashbrook 1998]; ETR1 (Q41342) [Zhou 1996b]
Source tissue in Solanum lycopersicum: LeETR1 is expressed constitutively in all plant tissues examined [Lashbrook 1998]; petiole (LeETR2 mRNA expression is down-regulated in senescing leaf petioles) [Lashbrook 1998]; root [Lashbrook 1998]; seed (LeETR2 mRNA is expressed at low levels throughout the plant but is induced in imbibing seeds prior to germination) [Lashbrook 1998]; seedling (LeETR2 mRNA expression is down-regulated in elongating seedlings) [Lashbrook 1998]; mRNA is constitutively expressed in vegetative and reproductive tissues [Zhou 1996b]
Cloning in Solanum lycopersicum: cloned from a root cDNA library [Lashbrook 1998]
Names used in Solanum lycopersicum: ethylene receptor 1 (LeETR1) [Lashbrook 1998, Zhou 1996b]; ethylene receptor 2 (LeETR2) [Lashbrook 1998]; LeETR1 [Lashbrook 1998]

Protein in Bacillus subtilis 168: kinA (P16497) (strain 1A40) [Lee 2008]; studied in [Jacques 2008]; kinD (O31671) (NCIB3610) [Shemesh 2013]; desK (O34757) [Trajtenberg 2010, Bortolotti 2020]; competent NCIB 3610 strains PY79 and DK1042 comIQ12L [Devi 2015]; walK (Q45614) [Fukushima 2011]
Natural substrates and products in Bacillus subtilis 168: the N-terminal Per-ARNT-Sim domain plays a critical role in the catalytic activity of this enzyme, a significant decrease occurs of the autophosphorylation rate of a KinA protein lacking this domain [Lee 2008]; ATP + protein L-histidine -> ADP + protein N-phospho-L-histidine [Shemesh 2013, Trajtenberg 2010]; ATP + Spo0A L-histidine -> ADP + Spo0A N-phospho-L-histidine [Shemesh 2013]
Substrates and products in Bacillus subtilis 168: KinA performs autophosphorylation [Lee 2008]; the enzyme performs catalytic autophosphorylation, mechanism and kinetics, overview. DesK displays a compact structure at the ATP-binding pocket: the ATP lid loop is short with no secondary structural organization and becomes ordered upon ATP loading. Sequence conservation mapping onto the molecular surface, semi-flexible protein-protein docking simulations, and structure-based point mutagenesis present a specific domain-domain geometry during autophosphorylation catalysis. In vitro, DesKC catalyzes three different reactions depending on the phosphorylation states of the partners: its own phosphorylation, phosphotransfer to DesR, and dephosphorylation of phospho-DesR. Protein-protein docking and modelling of the enzyme in autophosphorylation state, residues involved in domain-domain interaction modulate catalysis, overview [Trajtenberg 2010]; YycG interacts with the latter stage cell division proteins DivIB, Pbp2B and FtsL [Fukushima 2011]

Protein in Anaeromyxobacter sp. Fw109-5: studied in [Fojtikova 2015]
Natural substrates and products in Anaeromyxobacter sp. Fw109-5: ATP + protein L-histidine -> ADP + protein N-phospho-L-histidine [Fojtikova 2015]
Cofactors in Anaeromyxobacter sp. Fw109-5: ATP [Fojtikova 2015]; heme (the Fe(II) heme-bound inactive form has kcat and Km(ATP) values of 0.0067/s and 0.078 mM, respectively, suggesting that its low activity reflects a low affinity for ATP relative to that of the Fe(III) form. The heme-free form exhibits low activity, with kcat and Km(ATP) values of 0.005/s and 0.0336 mM, respectively, suggesting that the heme iron complex is essential for high catalytic activity. The coordination and oxidation state of the sensor domain heme iron profoundly affect the enzyme's catalytic activity because they modulate its ATP binding affinity and thus change its kcat/Km(ATP) value) [Fojtikova 2015]
Metals and ions in Anaeromyxobacter sp. Fw109-5: Fe2+ (the Fe(II) heme-bound inactive form has kcat and Km(ATP) values of 0.0067/s and 0.078 mM, respectively, suggesting that its low activity reflects a low affinity for ATP relative to that of the Fe(III) form. The heme-free form exhibits low activity, with kcat and Km(ATP) values of 0.005/s and 0.0336 mM, respectively, suggesting that the heme iron complex is essential for high catalytic activity) [Fojtikova 2015]
KM in Anaeromyxobacter sp. Fw109-5: autophosphorylation reaction kinetics, overview. Km values in autophosphorylation of the heme Fe(III)-OH(-), Fe(III)-cyanide, Fe(III)-imidazole, and Fe(II)-O2 bound active AfGcHK forms are 0.0189-00.0354 mM [Fojtikova 2015]
kcat in Anaeromyxobacter sp. Fw109-5: kcat values in autophosphorylation of the heme Fe(III)-OH(-), Fe(III)-cyanide, Fe(III)-imidazole, and Fe(II)-O2 bound active AfGcHK forms are 0.0183-0.02/s [Fojtikova 2015]
Function in Anaeromyxobacter sp. Fw109-5: the coordination and oxidation state of the sensor domain heme iron profoundly affect the enzyme's catalytic activity because they modulate its ATP binding affinity and thus change its kcat/Km(ATP) value. Effects of the response regulator and different divalent metal cations on the autophosphorylation reaction, overview [Fojtikova 2015]; physiological function (the globin-coupled histidine kinase, AfGcHK, is a part of the two-component signal transduction system. Activation of its sensor domain significantly increases its autophosphorylation activity, which targets the His183 residue of its functional domain. The phosphate group of phosphorylated AfGcHK is then transferred to the cognate response regulator) [Fojtikova 2015]
Post-translational modification in Anaeromyxobacter sp. Fw109-5: phosphoprotein (autophosphorylation activity) [Fojtikova 2015]
Names used in Anaeromyxobacter sp. Fw109-5: AfGcHK [Fojtikova 2015]; globin-coupled histidine kinase [Fojtikova 2015]

Protein in Vibrio parahaemolyticus: studied in [Moore 2009]
Function in Vibrio parahaemolyticus: physiological function (the TorS histidine kinase activates the trimethylamine-N-oxide reductase pathway when sensing trimethylamine-N-oxide in the environment) [Moore 2009]
Subunits in Vibrio parahaemolyticus: dimer (the isolated TorS sensor domain dimerizes in solution) [Moore 2009]
Molecular weight in Vibrio parahaemolyticus: 75000 Da (gel filtration) [Moore 2009]
Crystal structure in Vibrio parahaemolyticus: hanging drop vapor diffusion method, at 4°C against a buffer containing 7%13% (w/v) PEG 4000, 0.1 M Tris (pH 7.5) [Moore 2009]
Cloning in Vibrio parahaemolyticus: cytoplasmic expression of TorSS as a fusion protein, containing a hexahistidine tag on the N-terminus separated by a separated by a thrombin protease recognition sequence, in Escherichia coli BL21(DE3) cells [Moore 2009]
Purification in Vibrio parahaemolyticus: HiTrap Ni2+-chelating column chromatography, Mono Q column chromatography, and Superdex 75 gel filtration [Moore 2009]
Names used in Vibrio parahaemolyticus: TMAO reductase S [Moore 2009]; TorS [Moore 2009]; TorS (a sensor histidine kinase) [Moore 2009]; trimethylamine-N-oxide reductase S [Moore 2009]

References:
[Deng 2003] Deng, W.; Liou, S.R.; Plunkett, G.; Mayhew, G.F.; Rose, D.J.; Burland, V.; Kodoyianni, V.; Schwartz, D.C.; Blattner, F.R. Comparative genomics of Salmonella enterica serovar typhi strains Ty2 and CT18 (2003), J. Bacteriol., 185, 2330-2337.
[Pickard 1994] Pickard, D.; Li, J.; Roberts, M.; Maskell, D.; Hone, D.; Levine, M.; Dougan, G.; Chatfield, S. Characterization of defined ompR mutants of Salmonella typhi: ompR is involved in the regulation of Vi polysaccharide expression (1994), Infect. Immun., 62, 3984-3993.
[Virlogeux 1996] Virlogeux, I.; Waxin, H.; Ecobichon, C.; Lee, J.O.; Popoff, M.Y. Characterization of the rcsA and rcsB genes from Salmonella typhi: rcsB through tviA is involved in regulation of Vi antigen synthesis (1996), J. Bacteriol., 178, 1691-1698.
[Supply 1997] Supply, P.; Magdalena, J.; Himpens, S.; Locht, C. Identification of novel intergenic repetitive units in a mycobacterial two-component system operon (1997), Mol. Microbiol., 26, 991-1003.
[Lashbrook 1998] Lashbrook, C.C.; Tieman, D.M.; Klee, H.J. Differential regulation of the tomato ETR gene family throughout plant development (1998), Plant J., 15, 243-252.
[Aiba 1993] Aiba, H.; Nagaya, M.; Mizuno, T. Sensor and regulator proteins from the cyanobacterium Synechococcus species PCC7942 that belong to the bacterial signal-transduction protein families: implication in the adaptive response to phosphate limitation (1993), Mol. Microbiol., 8, 81-91.
[Hrabak 1992] Hrabak, E.M.; Willis, D.K. The lemA gene required for pathogenicity of Pseudomonas syringae pv. syringae on bean is a member of a family of two-component regulators (1992), J. Bacteriol., 174, 3011-3020.
[Mills 1993] Mills, S.D.; Jasalavich, C.A.; Cooksey, D.A. A two-component regulatory system required for copper-inducible expression of the copper resistance operon of Pseudomonas syringae (1993), J. Bacteriol., 175, 1656-1664.
[Zhou 1996b] Zhou, D.; Kalaitzis, P.; Mattoo, A.K.; Tucker, M.L. The mRNA for an ETR1 homologue in tomato is constitutively expressed in vegetative and reproductive tissues (1996), Plant Mol. Biol., 30, 1331-1338.
[Deng 2002] Deng, W.; Burland, V.; Plunkett, G.; Boutin, A.; et al. Genome sequence of Yersinia pestis KIM (2002), J. Bacteriol., 202, 4601-4611.
[Parkhill 2001a] Parkhill, J.; Wren, B.W.; Thomson, N.R.; et al. Genome sequence of Yersinia pestis, the causative agent of plague (2001), Nature, 413, 523-527.
[Parkhill 2001b] Parkhill, J.; Dougan, G.; James, K.D.; Thomson, N.R.; Pickard, D.; Wain, J.; et al. Complete genome sequence of a multiple drug resistant Salmonella enterica serovar Typhi CT18 (2001), Nature, 413, 848-852.
[Stolov 2007] Stolov, A.; Valverde, A.; Ronald, P.; Burdman, S. Purification of soluble and active RaxH, a transmembrane histidine protein kinase from Xanthomonas oryzae pv. oryzae required for AvrXa21 activity (2007), Mol. Plant Pathol., 8, 93-101.
[Swartz 2007] Swartz, T.E.; Tseng, T.; Frederickson, M.A.; Paris, G.; Comerci, D.J.; Rajashekara, G.; Kim, J.; Mudgett, M.B.; Splitter, G.A.; Ugalde, R.A.; Goldbaum, F.A.; Briggs, W.R.; Bogomolni, R.A. Blue-light-activated histidine kinases: Two-component sensors in Bacteria (2007), Science, 317, 1090-1093.
[Lee 2008] Lee, J.; Tomchick, D.R.; Brautigam, C.A.; Machius, M.; Kort, R.; Hellingwerf, K.J.; Gardner, K.H. Changes at the KinA PAS-A dimerization interface influence histidine kinase function (2008), Biochemistry, 47, 4051-4064.
[Suzuki 2008] Suzuki, A.; Kanamaru, K.; Azuma, N.; Kato, M.; Kobayashi, T. GFP-tagged expression analysis revealed that some histidine kinases of Aspergillus nidulans show temporally and spatially different expression during the life cycle (2008), Biosci. Biotechnol. Biochem., 72, 428-434.
[Moore 2009] Moore, J.O.; Hendrickson, W.A. Structural analysis of sensor domains from the TMAO-responsive histidine kinase receptor TorS (2009), Structure, 17, 1195-1204.
[Carlson 2010] Carlson, H.K.; Plate, L.; Price, M.S.; Allen, J.J.; Shokat, K.M.; Marletta, M.A. Use of a semisynthetic epitope to probe histidine kinase activity and regulation (2010), Anal. Biochem., 397, 139-143.
[Sugahara 2008] Sugahara, H.; Kondo, T.; Okada, M.; Ikeda, Y.; Kaida, K.; Fudou, R.; Mizuno, T.; Sakagami, Y. Articulospora sp. produces Art1, an inhibitor of bacterial histidine kinase (2008), Biosci. Biotechnol. Biochem., 72, 2521-2525.
[Hagiwara 2009] Hagiwara, D.; Mizuno, T.; Abe, K. Characterization of NikA histidine kinase and two response regulators with special reference to osmotic adaptation and asexual development in Aspergillus nidulans (2009), Biosci. Biotechnol. Biochem., 73, 1566-1571.
[Jacques 2008] Jacques, D.A.; Langley, D.B.; Jeffries, C.M.; Cunningham, K.A.; Burkholder, W.F.; Guss, J.M.; Trewhella, J. Histidine kinase regulation by a cyclophilin-like inhibitor (2008), J. Mol. Biol., 384, 422-435.
[Erbil 2009] Erbil, W.K.; Price, M.S.; Wemmer, D.E.; Marletta, M.A. A structural basis for H-NOX signaling in Shewanella oneidensis by trapping a histidine kinase inhibitory conformation (2009), Proc. Natl. Acad. Sci. USA, 106, 19753-19760.
[Fojtikova 2015] Fojtikova, V.; Stranava, M.; Vos, M.H.; Liebl, U.; Hranicek, J.; Kitanishi, K.; Shimizu, T.; Martinkova, M. Kinetic analysis of a globin-coupled histidine kinase, AfGcHK: effects of the heme iron complex, response regulator, and metal cations on autophosphorylation activity (2015), Biochemistry, 54, 5017-5029.
[Lin 2010] Lin, C.H.; Chung, K.R. Specialized and shared functions of the histidine kinase- and HOG1 MAP kinase-mediated signaling pathways in Alternaria alternata, a filamentous fungal pathogen of citrus (2010), Fungal Genet. Biol., 47, 818-827.
[Horstmann 2015] Horstmann, N.; Sahasrabhojane, P.; Saldana, M.; Ajami, N.J.; Flores, A.R.; Sumby, P.; Liu, C.G.; Yao, H.; Su, X.; Thompson, E.; Shelburne, S.A. Characterization of the effect of the histidine kinase CovS on response regulator phosphorylation in group A Streptococcus (2015), Infect. Immun., 83, 1068-1077.
[Nishikawa 2010] Nishikawa, K.; Duncan, M.J. Histidine kinase-mediated production and autoassembly of Porphyromonas gingivalis fimbriae (2010), J. Bacteriol., 192, 1975-1987.
[Shemesh 2013] Shemesh, M.; Chai, Y. A combination of glycerol and manganese promotes biofilm formation in Bacillus subtilis via histidine kinase KinD signaling (2013), J. Bacteriol., 195, 2747-2754.
[Trajtenberg 2010] Trajtenberg, F.; Grana, M.; Ruetalo, N.; Botti, H.; Buschiazzo, A. Structural and enzymatic insights into the ATP binding and autophosphorylation mechanism of a sensor histidine kinase (2010), J. Biol. Chem., 285, 24892-24903.
[Devi 2015] Devi, S.N.; Vishnoi, M.; Kiehler, B.; Haggett, L.; Fujita, M. In vivo functional characterization of the transmembrane histidine kinase KinC in Bacillus subtilis (2015), Microbiology, 161, 1092-1104.
[Fukushima 2011] Fukushima, T.; Furihata, I.; Emmins, R.; Daniel, R.A.; Hoch, J.A.; Szurmant, H. A role for the essential YycG sensor histidine kinase in sensing cell division (2011), Mol. Microbiol., 79, 503-522.
[Bortolotti 2020] Bortolotti, A.; Vazquez, D.; Almada, J.; Inda, M.; Drusin, S.; Villalba, J.; Moreno, D.; Ruysschaert, J.; Cybulski, L. A transmembrane histidine kinase functions as a pH sensor (2020), Biomolecules, 10, 1183 .
[Boehmer 2020] Boehmer, I.; Spadinger, A.; Ebel, F. Functional comparison of the group III hybrid histidine kinases TcsC of Aspergillus fumigatus and NikA of Aspergillus nidulans (2020), Med. Mycol., 58, 362-371 .